RPS23: innate immunity interactions
Curated in InnateDB. Organism: Homo sapiens.

- EED interacts with RPS23 (physical association). anti bait coimmunoprecipitation, epithelial cell, prostate gland, PMID 24457600; affinity chromatography technology, PMID 24457600